Category: AH/BAR family Rho GTPase activating proteins
Organism: Homo sapiens
Source: HGNC, mainclass

Members (14):
1. ARHGAP10, ARHGAP17, ARHGAP26, ARHGAP29, ARHGAP4, ARHGAP42, ARHGAP44, ARHGAP45, GMIP, OPHN1, SH3BP1, SRGAP1, SRGAP2, SRGAP3